Potassium gluconate Drug Metabolism (SMP0130609, PW132277)

Organism: Homo sapiens
Category: Metabolite Pathway / Metabolic

Proteins
Solute carrier organic anion transporter family member 1B1 (SLCO1B1, Q9Y6L6)

Compounds and other labels in the diagram
Liver; Potassium

Description
Potassium gluconate is a drug that is not metabolized by the human body as determined by current research and biotransformer analysis. Potassium gluconate passes through the liver and is then excreted from the body mainly through the kidney.

References
PMID 29126136, PMID 10358072, PMID 10601278, PMID 10644574